Starch
KEGG drug D06507

Efficacy
Dusting powder, Pharmaceutic aid (excipient)

Classification
Risk category of Japanese OTC drugs > Third-class OTC drugs > Inorganic and organic chemicals > Starch

Comment
Component of Supertah (TN)
Same as: C00369

Cross-references
CAS: 9005-25-8
PubChem: 47208163
ChEBI: 28017
J-GLOBAL: J203.726B J203.727K J203.739D J203.741F
